MNXR148141: androst-5-ene-3beta,17beta-diol:NADP+ oxidoreductase

Reaction: H(+) (MNXM1) + 3beta-hydroxyandrost-5-en-17-one (MNXM731293) + NADPH (MNXM738702) = NADP(+) (MNXM5) + androst-5-en-3beta,17beta-diol (MNXM733638)
Mass and charge balanced.
Compounds:
- H(+) (MNXM1; mnx:PROTON), H, charge 1, SMILES [H+]
- 3beta-hydroxyandrost-5-en-17-one (MNXM731293; chebi:28689), C19H28O2, charge 0, SMILES C[C@]12CC[C@H](O)CC1=CC[C@@H]1[C@@H]2CC[C@]2(C)C(=O)CC[C@@H]12
- NADPH (MNXM738702; chebi:57783), C21H26N7O17P3, charge -4, SMILES NC(=O)C1=CN([C@@H]2O[C@H](COP(=O)([O-])OP(=O)([O-])OC[C@H]3O[C@@H](N4C=NC5=C4N=CN=C5N)[C@H](OP(=O)([O-])[O-])[C@@H]3O)[C@@H](O)[C@H]2O)C=CC1
- NADP(+) (MNXM5; chebi:58349), C21H25N7O17P3, charge -3, SMILES NC(=O)C1=CC=C[N+]([C@@H]2O[C@H](COP(=O)([O-])OP(=O)([O-])OC[C@H]3O[C@@H](N4C=NC5=C4N=CN=C5N)[C@H](OP(=O)([O-])[O-])[C@@H]3O)[C@@H](O)[C@H]2O)=C1
- androst-5-en-3beta,17beta-diol (MNXM733638; chebi:2710), C19H30O2, charge 0, SMILES C[C@]12CC[C@H]3[C@@H](CC=C4C[C@@H](O)CC[C@@]43C)[C@@H]1CC[C@@H]2O
EC numbers: 1.1.1.51 (3(or 17)beta-hydroxysteroid dehydrogenase); 1.1.1.62 (17beta-estradiol 17-dehydrogenase); 1.1.1.64 (testosterone 17beta-dehydrogenase (NADP(+)))

The same reaction in each source database:
- KEGG R03407 (androst-5-ene-3beta,17beta-diol:NADP+ oxidoreductase): Androstenediol + NADP+ <=> Dehydroepiandrosterone + NADPH + H+
- MetaCyc RXN-21977: androstenediol + NADP+ <= 3-beta-hydroxyandrost-5-en-17-one + NADPH + H+
- Rhea 46628: 3beta-hydroxyandrost-5-en-17-one + NADPH + H(+) = androst-5-en-3beta,17beta-diol + NADP(+)
- SABIO-RK 3210: NADP+ + Androst-5-ene-3beta,17beta-diol = H+ + NADPH + 3beta-Hydroxyandrost-5-en-17-one
- ModelSEED rxn02447 (Androst-5-ene-3beta,17beta-diol:NADP+ oxidoreductase; R03407): NADP + Androstenediol = NADPH + H+ + DHA
